# L-lysine,2-oxoglutarate:oxygen oxidoreductase (4-halogenating)
KEGG reaction R12407

Equation:
L-Lysine + 2-Oxoglutarate + Oxygen + Cl- + H+ <=> 4-Chloro-L-lysine + Succinate + CO2 + H2O

Compounds:
* H2O (C00001, H2O)
* Oxygen (C00007, O2)
* CO2 (C00011, CO2)
* 2-Oxoglutarate (C00026, C5H6O5)
* Succinate (C00042, C4H6O4)
* L-Lysine (C00047, C6H14N2O2)
* H+ (C00080, H)
* Cl- (C00698, Cl)
* 4-Chloro-L-lysine (C22137, C6H13ClN2O2)

Substrate-product pairs:
* L-Lysine / 4-Chloro-L-lysine (RC03540)

Pathways:
* Biosynthesis of various other secondary metabolites (map00997)
* Metabolic pathways (map01100)
* Biosynthesis of secondary metabolites (map01110)

Modules:
* Ethynylserine biosynthesis, lysine => ethynylserine (M00906)

Enzymes:
* (EC 1.14.20.-)

Orthologs:
* L-lysine 4-chlorinase (besD, K23669)

Cross-references:
* RHEA: 59887
